# tetraspanin-13/31
KEGG ortholog K17356
Symbol: TSPAN13_31

Diseases
- Osteosarcoma (H00036)

Functional classification
- KEGG Orthology (KO) > Not Included in Pathway or Brite > Unclassified: signaling and cellular processes > Structural proteins

Genes in model organisms
- Homo sapiens (human): TSPAN13, TSPAN31
- Mus musculus (house mouse): Tspan13, Tspan31
- Drosophila melanogaster (fruit fly): Tsp97E
- Rattus norvegicus (rat): Tspan31, Tspan13
- Danio rerio (zebrafish): tspan31, tspan13b, tspan13a

References
- Arencibia JM et al. Gene expression profiling reveals overexpression of TSPAN13 in prostate cancer. Int J Oncol 34:457-63 (2009) doi:10.3892/ijo_00000170
